# Aspartate carbamoyltransferase (gene PYRB, UniProt A5UMP0, HMDBP12460); also called Aspartate transcarbamylase, ATCase

Organism: Methanobrevibacter smithii ATCC 35061
EC: 2.1.3.2
Domains: OTCace (PF00185), OTCace_N (PF02729)

## Pathways
Alanine, aspartate and glutamate metabolism (map00250); Biosynthesis of cofactors (map01240); Pyrimidine metabolism (map00240); UMP biosynthesis via de novo pathway

## Associated metabolites
Carbamoyl

## Gene Ontology
Biological process: cellular amino acid metabolic process; 'de novo' pyrimidine nucleobase biosynthetic process; 'de novo' UMP biosynthetic process
Molecular function: amino acid binding; aspartate carbamoyltransferase activity

## References
PMID 17563350